Na+/K+-exchanging ATPase
EC 7.2.2.13
Class: Translocases > Catalysing the translocation of inorganic cations > Linked to the hydrolysis of a nucleoside triphosphate
Systematic name: ATP phosphohydrolase (P-type, Na+/K+-exchanging)
Also called: (Na+ + K+)-activated ATPase; Na,K-activated ATPase; Na,K-pump; Na+,K+-ATPase; sodium/potassium-transporting ATPase; Na+/K+-exchanging ATPase

## Reaction
  ATP + H2O + Na+[side 1] + K+[side 2] = ADP + phosphate + Na+[side 2] + K+[side 1]

## Substrates
  ATP; H2O; Na+[side 1]; K+[side 2]

## Products
  ADP; phosphate; Na+[side 2]; K+[side 1]

## Comment
  A P-type ATPase that undergoes covalent phosphorylation during the transport cycle. This is a plasma membrane enzyme, ubiquitous in animal cells, that catalyses the efflux of three Na+ and influx of two K+ per ATP hydrolysed. It is involved in generating the plasma membrane electrical potential.

## Orthologs
  sodium/potassium-transporting ATPase subunit alpha (ATP1A, K01539): human ATP1A1, ATP1A2, ATP1A3, ATP1A4

## History
  EC 7.2.2.13 created 1984 EC 3.6.1.37, transferred 2000 to EC 3.6.3.9, modified 2001, transferred 2018 to EC 7.2.2.13

## References
  SKOU JC. The influence of some cations on an adenosine triphosphatase from peripheral nerves. Biochim Biophys Acta 23:394-401 (1957) PMID:13412736
  POST RL et al. A PHOSPHORYLATED INTERMEDIATE IN ADENOSINE TRIPHOSPHATE-DEPENDENT SODIUM AND POTASSIUM TRANSPORT ACROSS KIDNEY MEMBRANES. J Biol Chem 240:1437-45 (1965) PMID:14284759
  Skou JC. The fourth Datta lecture. The energy coupled exchange of Na+ for K+ across the cell membrane. The Na+, K(+)-pump. FEBS Lett 268:314-24 (1990) PMID:2166689
  Castillo JP et al. Mechanism of potassium ion uptake by the Na(+)/K(+)-ATPase. Nat Commun 6:7622 (2015) PMID:26205423
